Complex: Brahma SWI/SNF ATP-dependent chromatin remodeling complex
Organism: Drosophila melanogaster
Complex Portal accession: CPX-2746
Also called: Brahma associated proteins complex; BAF complex; BAP complex; BRG1 associated factor complex

An ATP-dependent chromatin remodeling complex which is recruited to tissue- and lineage-specific promoters and enhancers of target genes and then alters chromatin structure. The precise process is undefined but the complex appears to reduce the superhelicity of the promoter region DNA around nucleosomes and may produce short DNA loops that are detached from the the nucleosomes, enabling access to the promoter region for a range of transcription factors and the pre-initiation complex (PIC).

Gene Ontology: brahma complex (GO:0035060); ATP-dependent activity, acting on DNA (GO:0008094); DNA helicase activity (GO:0003678); chromatin remodeling (GO:0006338); ATP binding (GO:0005524)

Components:
BCL7-like (UniProt O76857)
Act5C (Actin-5C, UniProt P10987)
brm (Brahma chromatin-remodeling complex ATPase subunit, UniProt P25439)
Snr1 (UniProt Q24090)
Bap55 (UniProt Q7K012)
d4 (UniProt Q7K3G5)
osa (Trithorax group protein osa, UniProt Q8IN94)
mor (UniProt Q9VF03)
Bap60 (Brahma-associated protein of 60 kDa, UniProt Q9VYG2)
Bap111 (UniProt Q9W384)
CG10555 (UniProt Q9W3G1)

EC: 3.6.4.12
Rhea reactions: RHEA:13065
Evidence: biological system reconstruction evidence based on inference from background scientific knowledge used in manual assertion (ECO:0005547)
References: PMID 33232675, PMID 18299390, PMID 15060132